Lactic Acid
Caenorhabditis elegans, Comparative Toxicogenomics Database, MeSH D019344

Effects on cell and tissue processes:
- [Rotenone affects organic acid metabolic process] which results in increased abundance of Lactic Acid, in Body Regions (PMID 33188857)
